Ligand: Polyethylene glycol
Organism: Homo sapiens

Receptors in cell-cell communication lists:
1. ACVR1 (Activin receptor type-1): listed by MetaLinksDB; metabolite binding; score 800
2. ACVR2A (Activin receptor type-2A): listed by MetaLinksDB; metabolite binding; score 800
3. ADGRA1 (Adhesion G protein-coupled receptor A1): listed by MetaLinksDB; metabolite binding; score 413
4. ADGRA2 (Adhesion G protein-coupled receptor A2): listed by MetaLinksDB; metabolite binding; score 413
5. ADGRA3 (Adhesion G protein-coupled receptor A3): listed by MetaLinksDB; metabolite binding; score 413
6. ADGRG6 (Adhesion G protein-coupled receptor G6): listed by MetaLinksDB; metabolite binding; score 603
7. ALK (ALK tyrosine kinase receptor): listed by MetaLinksDB; metabolite binding; score 818
8. BMPR2 (Bone morphogenetic protein receptor type-2): listed by MetaLinksDB; metabolite binding; score 800
9. DDR1 (Epithelial discoidin domain-containing receptor 1): listed by MetaLinksDB; metabolite binding; score 800
10. DHX58 (ATP-dependent RNA helicase DHX58): listed by MetaLinksDB; metabolite binding; score 672
11. EGFR (Epidermal growth factor receptor): listed by MetaLinksDB; metabolite binding; score 852
12. ESR1 (Estrogen receptor): listed by MetaLinksDB; metabolite binding; score 817
13. ESR2 (Estrogen receptor beta): listed by MetaLinksDB; metabolite binding; score 795
14. FCER2 (Low affinity immunoglobulin epsilon Fc receptor): listed by MetaLinksDB; metabolite binding; score 824
15. GFRA1 (GDNF family receptor alpha-1): listed by MetaLinksDB; metabolite binding; score 795
16. GFRA2 (GDNF family receptor alpha-2): listed by MetaLinksDB; metabolite binding; score 735
17. GHRHR (Growth hormone-releasing hormone receptor): listed by MetaLinksDB; metabolite binding; score 800
18. GUCY1A1 (Guanylate cyclase soluble subunit alpha-1): listed by MetaLinksDB; metabolite binding; score 800
19. GUCY1B1 (Guanylate cyclase soluble subunit beta-1): listed by MetaLinksDB; metabolite binding; score 800
20. IL15RA (Interleukin-15 receptor subunit alpha): listed by MetaLinksDB; metabolite binding; score 800
21. IL2RB (Interleukin-2 receptor subunit beta): listed by MetaLinksDB; metabolite binding; score 800
22. IL2RG (Cytokine receptor common subunit gamma): listed by MetaLinksDB; metabolite binding; score 800
23. ITGAM (Integrin alpha-M): listed by MetaLinksDB; metabolite binding; score 822
24. ITGB4 (Integrin beta-4): listed by MetaLinksDB; metabolite binding; score 800
25. KDR (Vascular endothelial growth factor receptor 2): listed by MetaLinksDB; metabolite binding; score 825
26. LEPR (Leptin receptor): listed by MetaLinksDB; metabolite binding; score 836
27. LGR4 (Leucine-rich repeat-containing G protein-coupled receptor 4): listed by MetaLinksDB; metabolite binding; score 413
28. LGR5 (Leucine-rich repeat-containing G protein-coupled receptor 5): listed by MetaLinksDB; metabolite binding; score 413
29. LGR6 (Leucine-rich repeat-containing G protein-coupled receptor 6): listed by MetaLinksDB; metabolite binding; score 413
30. MST1R (Macrophage-stimulating protein receptor): listed by MetaLinksDB; metabolite binding; score 815
31. NLRC5 (Protein NLRC5): listed by MetaLinksDB; metabolite binding; score 563
32. NLRP14 (NACHT, LRR and PYD domains-containing protein 14): listed by MetaLinksDB; metabolite binding; score 563
33. NLRP4 (NACHT, LRR and PYD domains-containing protein 4): listed by MetaLinksDB; metabolite binding; score 563
34. NLRP9 (NACHT, LRR and PYD domains-containing protein 9): listed by MetaLinksDB; metabolite binding; score 563
35. NLRX1 (NLR family member X1): listed by MetaLinksDB; metabolite binding; score 563
36. NOD1 (Nucleotide-binding oligomerization domain-containing protein 1): listed by MetaLinksDB; metabolite binding; score 563
37. NOD2 (Nucleotide-binding oligomerization domain-containing protein 2): listed by MetaLinksDB; metabolite binding; score 563
38. NR3C1 (Glucocorticoid receptor): listed by MetaLinksDB; metabolite binding; score 832
39. NR3C2 (Mineralocorticoid receptor): listed by MetaLinksDB; metabolite binding; score 800
40. NR5A1 (Steroidogenic factor 1): listed by MetaLinksDB; metabolite binding; score 800
41. NR5A2 (Nuclear receptor subfamily 5 group A member 2): listed by MetaLinksDB; metabolite binding; score 800
42. PGR (Progesterone receptor): listed by MetaLinksDB; metabolite binding; score 815
43. PTPRB (Receptor-type tyrosine-protein phosphatase beta): listed by MetaLinksDB; metabolite binding; score 800
44. PTPRG (Receptor-type tyrosine-protein phosphatase gamma): listed by MetaLinksDB; metabolite binding; score 800
45. PTPRT (Receptor-type tyrosine-protein phosphatase T): listed by MetaLinksDB; metabolite binding; score 800
46. RIGI (Antiviral innate immune response receptor RIG-I): listed by MetaLinksDB; metabolite binding; score 795
47. RXFP1 (Relaxin receptor 1): listed by MetaLinksDB; metabolite binding; score 413
48. RXFP2 (Relaxin receptor 2): listed by MetaLinksDB; metabolite binding; score 413
49. TGFBR1 (TGF-beta receptor type-1): listed by MetaLinksDB; metabolite binding; score 800
50. TLR1 (Toll-like receptor 1): listed by MetaLinksDB; metabolite binding; score 462
51. TLR10 (Toll-like receptor 10): listed by MetaLinksDB; metabolite binding; score 457
52. TLR2 (Toll-like receptor 2): listed by MetaLinksDB; metabolite binding; score 470
53. TLR3 (Toll-like receptor 3): listed by MetaLinksDB; metabolite binding; score 413
54. TLR4 (Toll-like receptor 4): listed by MetaLinksDB; metabolite binding; score 483
55. TLR6 (Toll-like receptor 6): listed by MetaLinksDB; metabolite binding; score 457
56. TLR7 (Toll-like receptor 7): listed by MetaLinksDB; metabolite binding; score 466
57. TLR8 (Toll-like receptor 8): listed by MetaLinksDB; metabolite binding; score 413
58. TLR9 (Toll-like receptor 9): listed by MetaLinksDB; metabolite binding; score 457